RHEA:51184: 1-octadecanoyl-sn-glycero-3-phosphoserine + H2O = sn-glycero-3-phospho-L-serine + octadecanoate + H(+)

Left side:
- 1-octadecanoyl-sn-glycero-3-phosphoserine [1-stearoyl-sn-glycero-3-phosphoserine(1−)]: CHEBI:84467; formula C24H47NO9P, charge -1; SMILES CCCCCCCCCCCCCCCCCC(=O)OC[C@@H](O)COP(=O)([O-])OC[C@H]([NH3+])C(=O)[O-]
- H2O [water]: CHEBI:15377; formula H2O, charge 0; SMILES O
Right side:
- sn-glycero-3-phospho-L-serine [sn-glycero-3-phosphoserine(1−)]: CHEBI:64765; formula C6H13NO8P, charge -1; SMILES [NH3+][C@@H](COP(=O)([O-])OC[C@H](O)CO)C(=O)[O-]
- octadecanoate: CHEBI:25629; formula C18H35O2, charge -1; SMILES CCCCCCCCCCCCCCCCCC(=O)[O-]
- H(+) [hydron]: CHEBI:15378; formula H, charge 1; SMILES [H+]
Reaction SMILES (left to right): CCCCCCCCCCCCCCCCCC(=O)OC[C@@H](O)COP(=O)([O-])OC[C@H]([NH3+])C(=O)[O-].[H]O[H]>>[NH3+][C@@H](COP(=O)([O-])OC[C@H](O)CO)C(=O)[O-].CCCCCCCCCCCCCCCCCC(=O)[O-].[H+]
Status: approved, chemically balanced.
Gene Ontology function: GO:0120560 phosphatidylserine lysophospholipase A1 activity
Specific form of: a 1-acyl-sn-glycero-3-phospho-L-serine + H2O = sn-glycero-3-phospho-L-serine + a fatty acid + H(+) (RHEA:32979)

Enzymes curated in Swiss-Prot (8 proteins, 8 organisms):
- Homo sapiens (Human): ABHD12, Lysophosphatidylserine lipase ABHD12 (Q8N2K0; physiological direction left-to-right; experimental; PMID:33571455)
- Bos taurus (Bovine): ABHD12, Lysophosphatidylserine lipase ABHD12 (Q08DW9; physiological direction left-to-right; by similarity)
- Danio rerio (Zebrafish) (Brachydanio rerio): abhd12, Lysophosphatidylserine lipase ABHD12 (Q08C93; physiological direction left-to-right; by similarity)
- Gallus gallus (Chicken): ABHD12, Lysophosphatidylserine lipase ABHD12 (Q5ZIN0; physiological direction left-to-right; by similarity)
- Macaca fascicularis (Crab-eating macaque) (Cynomolgus monkey): ABHD12, Lysophosphatidylserine lipase ABHD12 (Q4R766; physiological direction left-to-right; by similarity)
- Mus musculus (Mouse): Abhd12, Lysophosphatidylserine lipase ABHD12 (Q99LR1; physiological direction left-to-right; curator inference; PMID:33571455)
- Rattus norvegicus (Rat): Abhd12, Lysophosphatidylserine lipase ABHD12 (Q6AYT7; physiological direction left-to-right; by similarity)
- Xenopus tropicalis (Western clawed frog) (Silurana tropicalis): abhd12, Lysophosphatidylserine lipase ABHD12 (B4F753; physiological direction left-to-right; by similarity)

Literature: PMID:30237167, PMID:33571455
